arsenic trioxide (cpd47795) in ModelSEED biochemistry

formula As2O3, charge 0, mass 197.841; SMILES O1[As]2O[As]1O2; InChIKey GOLCXWYRSKYTSP-UHFFFAOYSA-N

Synonyms: Trisenox; diarsorosooxidane

MetaCyc CPD-24315

Formed in:
- arsenic trioxide [inside] <=> arsenic trioxide [outside] (rxn59273)
- 2 H+ + 2 Arsenite => 3 H2O + arsenic trioxide (rxn59645)